Pathway figure: Functional roles of the circRNA/Wnt axis in cancer
Paper: The functional roles of the circRNA/Wnt axis in cancer. Chen Xue, et al. Mol Cancer. 2022;21:108. PMC9074313, F3
Automatic matches of the figure's words to Homo sapiens gene names (unchecked): CTNNB1, DKK2, FRZB
Automatic matches of the figure's words to Mus musculus gene names (unchecked): Ctnnb1, Dkk2, Frzb

Caption: The mechanisms of Wnt-associated circRNAs in gastric cancer. A Cir-ITCH downregulates miR-17 expression to inactivate the Wnt/β-catenin pathway. B CircCNIH4 inhibits the Wnt/β-catenin pathway by upregulating DKK2 and FRZB levels in gastric cancer. C Circ_0001649 inhibits the ERK and Wnt/β-catenin signaling pathways by acting as a sponge of miR-20a in gastric cancer
